Ubiquinone biosynthesis in Burkholderia ambifaria (strain ATCC BAA-244 / DSM 16087 / CCUG 44356 / LMG 19182 / AMMD) (Burkholderia cepacia (strain AMMD))

Class: Cofactor biosynthesis

Member: 3-demethoxyubiquinol 3-hydroxylase, gene coq7 (Bamb_0453), UniProt Q0BIL1, EC 1.14.99.60
  a 5-methoxy-2-methyl-3-(all-trans-polyprenyl)benzene-1,4-diol + AH2 + O2 = a 3-demethylubiquinol + A + H2O [RHEA:50908]
  Cofactors: Fe cation
  Location: Cell membrane; Peripheral membrane protein
  Evidence for the pathway: by sequence model
Member: 4-hydroxybenzoate octaprenyltransferase, gene ubiA (Bamb_0619), UniProt Q0BI45, EC 2.5.1.39
  all-trans-octaprenyl diphosphate + 4-hydroxybenzoate = 4-hydroxy-3-(all-trans-octaprenyl)benzoate + diphosphate [RHEA:27782]
  Cofactors: Mg(2+)
  Location: Cell inner membrane; Multi-pass membrane protein
  Function: Catalyzes the prenylation of para-hydroxybenzoate (PHB) with an all-trans polyprenyl group. Mediates the second step in the final reaction sequence of ubiquinone-8 (UQ-8) biosynthesis, which is the condensation of the polyisoprenoid side chain with PHB, generating the first membrane-bound Q intermediate 3-octaprenyl-4-hydroxybenzoate.
  Evidence for the pathway: by sequence model
Member: Probable chorismate pyruvate-lyase, gene ubiC (Bamb_2382), UniProt Q0BD35, EC 4.1.3.40
  chorismate = 4-hydroxybenzoate + pyruvate [RHEA:16505]
  Location: Cytoplasm
  Evidence for the pathway: by sequence model
Member: Ubiquinone/menaquinone biosynthesis C-methyltransferase UbiE, gene ubiE (Bamb_2783), UniProt Q0BBY4, EC 2.1.1.163, 2.1.1.201
  a 2-demethylmenaquinol + S-adenosyl-L-methionine = a menaquinol + S-adenosyl-L-homocysteine + H(+) [RHEA:42640]
  a 2-methoxy-6-(all-trans-polyprenyl)benzene-1,4-diol + S-adenosyl-L-methionine = a 5-methoxy-2-methyl-3-(all-trans-polyprenyl)benzene-1,4-diol + S-adenosyl-L-homocysteine + H(+) [RHEA:28286]
  Function: Methyltransferase required for the conversion of demethylmenaquinol (DMKH2) to menaquinol (MKH2) and the conversion of 2-polyprenyl-6-methoxy-1,4-benzoquinol (DDMQH2) to 2-polyprenyl-3-methyl-6-methoxy-1,4-benzoquinol (DMQH2).
  Evidence for the pathway: by sequence model
Member: Ubiquinone biosynthesis O-methyltransferase, gene ubiG (Bamb_0914), UniProt Q0BHA0, EC 2.1.1.222, 2.1.1.64
  a 3-demethylubiquinol + S-adenosyl-L-methionine = a ubiquinol + S-adenosyl-L-homocysteine + H(+) [RHEA:44380]
  a 3-(all-trans-polyprenyl)benzene-1,2-diol + S-adenosyl-L-methionine = a 2-methoxy-6-(all-trans-polyprenyl)phenol + S-adenosyl-L-homocysteine + H(+) [RHEA:31411]
  Function: O-methyltransferase that catalyzes the 2 O-methylation steps in the ubiquinone biosynthetic pathway.
  Evidence for the pathway: by sequence model
